Equation: a fatty acid + S-adenosyl-L-methionine = a fatty acid methyl ester + S-adenosyl-L-homocysteine
Participants:
- a fatty acid [fatty acid anion]: CHEBI:28868; formula CO2R, charge -1; SMILES *C(=O)[O-]
- S-adenosyl-L-methionine [S-adenosyl-L-methionine zwitterion]: CHEBI:59789; formula C15H23N6O5S, charge 1; SMILES C[S+](CC[C@H]([NH3+])C(=O)[O-])C[C@H]1O[C@@H](n2cnc3c(N)ncnc32)[C@H](O)[C@@H]1O
- a fatty acid methyl ester [fatty acid methyl ester]: CHEBI:4986; formula C2H3O2R, charge 0; SMILES *C(=O)OC
- S-adenosyl-L-homocysteine [S-adenosyl-L-homocysteine zwitterion]: CHEBI:57856; formula C14H20N6O5S, charge 0; SMILES Nc1ncnc2c1ncn2[C@@H]1O[C@H](CSCC[C@H]([NH3+])C(=O)[O-])[C@@H](O)[C@H]1O
Reaction SMILES (left to right): *C(=O)[O-].C[S+](CC[C@H]([NH3+])C(=O)[O-])C[C@H]1O[C@@H](N2C=NC3=C2N=CN=C3N)[C@H](O)[C@@H]1O>>*C(=O)OC.NC1=NC=NC2=C1N=CN2[C@@H]1O[C@H](CSCC[C@H]([NH3+])C(=O)[O-])[C@@H](O)[C@H]1O
Status: approved, chemically balanced.

Enzymes curated in Swiss-Prot (1 proteins, 1 organisms):
- Mycolicibacterium smegmatis (strain ATCC 700084 / mc(2)155) (Mycobacterium smegmatis): mtf2 (Q9RMN9)

Literature: PMID:4984625

Enzyme classification: EC 2.1.1.15, fatty-acid O-methyltransferase
Gene Ontology function: GO:0030733 fatty acid O-methyltransferase activity
Cross-references: MetaCyc FATTY-ACID-O-METHYLTRANSFERASE-RXN; KEGG R01349
Rhea entry RHEA:23012.
